Diclofop-methyl: biotransformation pathway (enviPath, EAWAG-SOIL)

The route of degradation of diclofop-methyl AE F023408 under aerobic conditions was investigated in two studies (Speer, 1989; Huang and Creech, 2000). Only the study of Huang and Creech can be validated. From the validated study, the predominant route of degradation of diclofop-methyl was rapid hydrolysis to diclofop-acid (maximum of 67.4 and 81.7 % of the AR in the 2 soils tested after 1 day which decreased to 19.1 and 31.3 % after 120 days). Two other minor metabolites were identified, namely diclofop-phenol and hydroxyldiclofop- acid which accounted for a maximum of 5.9 and 3.3 % of the AR. Diclofop-phenol should be considered as a non-transient minor metabolite as it is measured twice at concentrations > 5% (not consecutive) but it is still increasing at the end of incubation. The metabolic pattern under aerobic conditions was identical in the two soils tested. No cleavage of the ether bridge was observed. Therefore potential metabolites with just one ring are transient. The degradation of diclofop-methyl can be complete with a mineralisation of 8.1 to 21.4 % of the AR. Formation of non-extractable residues is the major dissipation process of diclofop-acid, reaching a maximum of 40.8 to 43.6 % of the AR at the end of incubation. The results from the unvalidated study of Speer (1989) indicate that (i) in sterile conditions, the degradation of diclofop-methyl is significantly reduced, (ii) at lower temperatures the metabolism is less pronounced, while (iii) an increase in soil moisture has no significant effect on the dissipation time. No validated study is available to determine the route of degradation in anaerobic conditions. As a consequence, and because diclofop-methyl can be applied in autumn-winter period, an anaerobic study is required. The results from the photodegradation study conducted with diclofop-methyl clearly indicate that this degradation process will not be significant in field conditions. However, as the hydrolysis of diclofop-methyl to diclofop-acid is very rapid and important, a soil phtodegradation study for the diclofop-acid is required.